# galactolipase
EC 3.1.1.26
Class: Hydrolases > Acting on ester bonds > Carboxylic-ester hydrolases
Systematic name: 1,2-diacyl-3-beta-D-galactosyl-sn-glycerol acylhydrolase
Also called: galactolipid lipase; polygalactolipase; galactolipid acylhydrolase

## Reaction
  1,2-diacyl-3-beta-D-galactosyl-sn-glycerol + 2 H2O = 3-beta-D-galactosyl-sn-glycerol + 2 carboxylates

## Reactions in KEGG
  3-beta-D-Galactosyl-sn-glycerol + 2 Fatty acid <=> 1,2-Diacyl-3-beta-D-galactosyl-sn-glycerol + 2 H2O (R04471)
  1,2-Diacyl-3-beta-D-galactosyl-sn-glycerol + 2 H2O <=> 3-beta-D-Galactosyl-sn-glycerol + 2 Carboxylate (R03467)

## Substrates
  1,2-diacyl-3-beta-D-galactosyl-sn-glycerol; H2O

## Products
  3-beta-D-galactosyl-sn-glycerol; carboxylate

## Pathways
  Glycerolipid metabolism (map00561)

## Comment
  Also acts on 2,3-di-O-acyl-1-O-(6-O-alpha-D-galactosyl-beta-D-galactosyl)-D-glycerol, and phosphatidylcholine and other phospholipids.

## History
  EC 3.1.1.26 created 1972

## References
  Helmsing PJ. Purification and properties of galactolipase. Biochim Biophys Acta 178:519-33 (1969) PMID:5784904
  Hirayama O et al. Purification and properties of a lipid acyl-hydrolase from potato tubers. Biochim Biophys Acta 384:127-37 (1975) PMID:236765
